A lipid-related gene of Macaca mulatta (LIPID MAPS Proteome Database).

KEGG pathways: Lysosome; Other glycan degradation; Sphingolipid metabolism
GO function: exo-alpha-sialidase activity (IEA)
GO process: oligosaccharide catabolic process (IEA)
GO component: cell junction (IEA); extracellular vesicular exosome (IEA); lysosome (IEA)
Domains: Sialidase family; Sialidases

Name of this entry: NEU1, sialidase 1 (lysosomal sialidase) (Macaca mulatta).